N-(adamantan-1-yl)-1-(5-fluoropentyl)-1H-indole-3-carboxamide
Rattus norvegicus, Comparative Toxicogenomics Database, MeSH C000603149

Interactions in context:
- AM 251 inhibits the reaction [N-(adamantan-1-yl)-1-(5-fluoropentyl)-1H-indole-3-carboxamide binds to and results in increased activity of CNR1 protein] (PMID 26686391)
- N-(adamantan-1-yl)-1-(5-fluoropentyl)-1H-indole-3-carboxamide binds to and results in increased activity of CNR1 protein (PMID 26686391)

Effects on cell and tissue processes:
- N-(adamantan-1-yl)-1-(5-fluoropentyl)-1H-indole-3-carboxamide affects dopamine metabolic process, in Nucleus Accumbens (PMID 26686391)
- [N-(adamantan-1-yl)-1-(5-fluoropentyl)-1H-indole-3-carboxamide affects dopamine metabolic process] which results in increased abundance of Dopamine, in Nucleus Accumbens (PMID 26686391)
